Relations of Homo sapiens SH2D3A in Comparative Toxicogenomics Database, through Pathway Commons
Pathway Commons computed the links between genes from records about chemicals. Many just mean that two genes share a chemical or a treatment in the cited papers.

SH2D3A has its expression controlled by NOG [PMID 27188386].
SH2D3A is affected by CGP 52608 [PMID 28238834]; N(alpha)-methyl-L-tryptophan [PMID 31054353]; S-(1,2-dichlorovinyl)-L-cysteine [PMID 35811015]; aflatoxin B1 [PMID 27153756, 30157460]; benzo[a]pyrene [PMID 27901495]; bisphenol A [PMID 31601247]; caffeine [PMID 35688186]; carbamazepine [PMID 25979313]; cisplatin [PMID 27392435]; coumarin [PMID 35688186]; cylindrospermopsin [PMID 24921660]; disodium selenite [PMID 18175754]; dorsomorphin [PMID 27188386]; entinostat [PMID 26272509, 27188386]; ethylparaben [PMID 37690743]; fulvestrant [PMID 31601247]; lipopolysaccharide [PMID 35811015]; naphthoquinone [PMID 23811387]; paracetamol [PMID 29067470]; urethane [PMID 28818685]; valproic acid [PMID 23179753, 24383497, 26272509, 27188386, 28001369].
SH2D3A is in a complex with RORA.